Pathway figure: Schematic diagram shows the regulatory non-coding RNAs in NAFLD disease development and progression
Paper: Regulatory Non-coding RNAs Network in Non-alcoholic Fatty Liver Disease. Siti Aishah Sulaiman, et al. Front Physiol. 2019;10:279. PMC6433939, FIGURE 1
Possible Homo sapiens genes, matched automatically to the figure's text: HOTAIR, KLF6, PTEN, MEG3, HOTTIP, ACTA2, APTR, MTTP, H19, PER2, SMAD2, PPARA, PLP2, HNF4A

Caption: The schematic diagram shows the regulatory non-coding RNAs in NAFLD disease development and progression. Wide-range of pathways and processes are regulated by non-coding RNAs in NAFLD development and progression. Emerging evidence shows that these regulatory non-coding RNAs interact with each other thus implying the complex regulation of NAFLD development and progression. Green arrow: pathway progression, Blue arrow: positive regulation, red inhibition arrow: negative regulation, and plus sign: combined action.
